Pathway figure: Changes in expression levels of auxin‐responsive genes in maturing Arabidopsis seeds after SCL15 mutation, showing auxin‐regulated, CW remodelling and dormancy maintenance associated with ABA and clock signalling
Paper: SCL15 Regulates the Release of Seed Dormancy in Arabidopsis thaliana by Integrating the Circadian Clock, Hormonal Signals and Cell Wall Remodelling. Ming‐Jun Gao, et al. Physiol Plant. 2025 Sep 08;177(5). PMC12415678, F9

Caption: Changes in expression levels of auxin‐responsive genes in maturing Arabidopsis seeds after SCL15 mutation, showing auxin‐regulated, CW remodelling and dormancy maintenance associated with ABA and clock signalling. Auxin biosynthetic pathways include the major IPyA pathway, the additional IAM pathway and the Brassica‐specific IAOx pathway. For the inactivation of IAA, UGT84B1 catalyses the formation of IAA conjugates with sugars, such as IAA‐glc conjugate. IAA is also inactivated by irreversible oxidation to oxIAA, followed by glycosylation to form oxIAA‐glc, which is also catalysed by UGT84B1. PM H+‐ATPases are regulated by two distinct, antagonistically‐acting, signalling pathways; the intracellular TIR1‐dependent canonical auxin signalling pathway with components of canonical AUX/IAA proteins, such as IAA16, and the cell surface‐based TMK1‐dependent noncanonical pathway with components of noncanonical AUX/IAA proteins IAA32/34. PM H+‐ATPase activity is also regulated by Clade I (e.g., SAUR16) and Clade III SAURs (SAUR32). Enhanced cell‐wall acidification is usually associated with cell expansion and reduced cell‐wall stiffening. SAUR32 promotes seed dormancy by suppression of Clade A PP2C (e.g., AHG1). Key circadian clock regulators CCA1 and LHY positively regulate dormancy and interact with auxin signalling. Thick solid arrows/bars indicate main pathways in which the enzymes, genes or intermediates are known, and dotted arrows indicate pathways that are not well defined. Outline of the pathway for auxin biosynthesis is derived from Morffy and Strader (2020). ABA, ABSCISIC ACID; AHG1, ABA‐HYPERSENSITIVE GERMINATION; AMI1, IAM AMIDOHYDROLASE 1; ARR6, ARABIDOPSIS RESPONSE REGULATORS 6; CCA1, CIRCADIAN CLOCK ASSOCIATED 1; CK, CYTOKININ; CYP, CYTOCHROME P450; HAI1, HIGHLY ABA‐INDUCED PP2C GENE1; IAA, INDOLE‐3‐ACETIC ACID; IAA‐GLC, IAA‐GLUCOSE; IAM, INDOLE‐3‐ACETAMIDE; IAMH1, IAM HYDROLASE1; IAN, INDOLE‐3‐ACETONITRILE; IAOX, INDOLE ACETALDOXIME; IPYA, INDOLE‐3‐PYRUVIC ACID; LHY, LATE ELONGATED HYPOCOTYL; OXIAA, 2‐OXOINDOLE‐3‐ACETIC ACID; PM, PLASM MEMBRANE; PME35, PECTIN METHYLESTERASE 35; PP2C, PROTEIN PHOSPHATASE 2C; SAUR, SMALL AUXIN UP RNA; TAA1, TRYPTOPHAN AMINOTRANSFERASE 1; TIR1, TRANSPORT INHIBITOR RESPONSE 1; TMK1, TRANSMEMBRANE KINASE1; L‐TRP, L‐TRYPTOPHAN; UGT, URIDINEDIPHOSPHATE (UDP) GLYCOSYLTRANSFERASE (UGT); YUC, YUCCA. Other abbreviations are in the legend to Figure 5
